A drug

## Properties
  Formula: C28H38N4O
  Exact mass: 446.3046
  Mol weight: 446.6275

## Efficacy
  Antidepressant

## Class
  Neuropsychiatric agent
  DG01942  Iminobenzyl antipsychotic

This drug is Carpipramine (INN).
KEGG drug D07623

## Comment
  Tricyclic antidepressant, Iminodibenzyl derivative
  Chemical structure group: DG01312

## Cross-references
  CAS: 5942-95-0
  PubChem: 51091931
  ChEMBL: CHEMBL2110775
  LigandBox: D07623
  NIKKAJI: J8.595B
